Fosinopril
KEGG compound C07016

Properties
Formula: C30H46NO7P
Exact mass: 563.3012
Mol weight: 563.66

Classification
Prodrugs [br08324.html]

Comment
Same as: D07992

Cross-references
CAS: 98048-97-6
PubChem: 9228
ChEBI: 5163
J-GLOBAL: J261.844C
